GLR1 (SGD:S000006012)
GO-CAM causal activity model. Organism: Saccharomyces cerevisiae S288C.

Annotated activities:
- GLR1 has glutathione-disulfide reductase (NADPH) activity [direct assay: PMID 19049979]
- GLR1 acts in glutathione metabolic process [mutant phenotype: PMID 23242256]
- GLR1 acts in protein glutathionylation [genetic interaction: PMID 20074363]
- GLR1 acts in cellular response to oxidative stress [mutant phenotype: PMID 8951820]
- GLR1 acts in cell redox homeostasis [mutant phenotype: PMID 23242256]
Other statements:
- GLR1 (located in cytoplasm) [high throughput direct assay: PMID 14562095]
- GLR1 (located in cytosol) [direct assay: PMID 23613772]
- GLR1 (located in mitochondrion) [high throughput direct assay: PMID 14562095]
- GLR1 (located in nucleus) [direct assay: PMID 23613772]
- glutathione-disulfide reductase (NADPH) activity